Organism: Homo sapiens

Ligands in cell-cell communication lists:
- SDC2 (Syndecan-2): listed by Baccin 2019 (via LIANA), ConnectomeDB2025, LIANA consensus, NicheNet v2, connectomeDB2020; plasma membrane ligand; inferred from the human pair; PMID 21813734
- THBS1 (Thrombospondin-1): listed by Baccin 2019 (via LIANA), ConnectomeDB2025, LIANA consensus, connectomeDB2020; secreted ligand; PMID 22308318
- CDH1 (Cadherin-1): listed by ConnectomeDB2025; PMID 28926625
- Chloride ion: listed by MetaLinksDB; metabolite binding; score 800
- Glycine: listed by MetaLinksDB; metabolite binding; score 445
- SCD2: listed by ICELLNET v2; Cell adhesion; PMID 21813734

Receptor: PTPRJ
Protein name: Receptor-type tyrosine-protein phosphatase eta